Organism: Homo sapiens
Source: UniProt keyword, keyword

Members (57):
1. ACAN, APOH, BCAN, C1R, C1RL, C1S, C2, C4BPA, C4BPB, C6, C7, CD46, CD55, CFB, CFH, CFHR1, CFHR2, CFHR3, CFHR4, CFHR5, CR1, CR1L, CR2, CSMD1, CSMD2, CSMD3, F13B, FBLN7, GABBR1, HP, HPR, IL15RA, IL2RA, MASP1, MASP2, NCAN, PAMR1, PAPPA, PAPPA2, SELE, SELL, SELP, SEZ6, SEZ6L, SEZ6L2, SNED1, SRPX, SRPX2, SUSD1, SUSD2
2. SUSD3, SUSD4, SUSD5, SUSD6, SVEP1, TPO, VCAN

Category: Sushi